One subsystem of OptFlux repository model iSR432, a genome-scale metabolic model of an organism that the file does not name: 4 reactions.

1. phosphopentomutase, EC 5.4.2.7
   Alpha-D-Ribose 1-phosphate ⇌ Alpha-D-Ribose 5-phosphate  (cytosol)

2. transketolase, EC 2.2.1.1
   Alpha-D-Ribose 5-phosphate + xu5p-D ⇌ Glyceraldehyde 3-phosphate + Sedoheptulose 7-phosphate  (cytosol)

3. transaldolase, EC 2.2.1.2
   Glyceraldehyde 3-phosphate + Sedoheptulose 7-phosphate ⇌ D-Erythrose 4-phosphate + D-Fructose 6-phosphate  (cytosol)

4. deoxyribose-phosphatealdolase, EC 4.1.2.4
   2-Deoxy-D-ribose 5-phosphate → Acetaldehyde + Glyceraldehyde 3-phosphate  (cytosol)

Subsystem: Pentose Phosphate Pathway